Automatic matches of the figure's words to Homo sapiens gene names (unchecked): VEGFD, VEGFC, VEGFA, PGF, VEGFB

Caption: An illustration of the multi-scale visualization of biological interactions using VisANT’s metagraph capability. VisANT [] is an integrative software platform for the visualization, mining, analysis and modeling of biological networks. This software extends the applications of GO for network visualization, analysis and inference. The image shows the biological networks between the molecules that belong to the VEGF signaling pathway. (1) VEGF, (2) VEGFR2, (3) COX2 and (4) p33.
Paper: State of the Art in Silico Tools for the Study of Signaling Pathways in Cancer. Vanessa Medina Villaamil, et al. Int J Mol Sci. 2012;13(6):6561-6581. PMC3397482, F3
Pathway figure: An illustration of the multi-scale visualization of biological interactions using VisANT’s metagraph capability
